Cobalamin regulon
Bacteroides cellulosilyticus DSM 14838, RegPrecise 3

Biological process: Cobalamin biosynthesis
Effector: Adenosylcobalamin
Regulator family: RF00174
Regulog: Cobalamin - Bacteroidaceae
Regulator type: RNA regulatory element
Size: 26 genes in 8 operons
Method: comparative genomics reconstruction; positions are relative to the first gene's start codon

Regulated operons:
Operon btuB3-BACCELL_04590-cbiK-btuN-btuS
  Element: ATATCTTTGCAGCGT... at -336 (score 92.1)
  btuB3 (BACCELL_04591): Outer membrane vitamin B12 receptor BtuB
  BACCELL_04590: Hypothetical protein
  cbiK (BACCELL_04589): Sirohydrochlorin cobaltochelatase CbiK (EC 4.99.1.3)
  btuN (BACCELL_04588): Optional hypothetical component of the B12 transporter BtuN
  btuS (BACCELL_04587): B12-related chelatase BtuS
Operon btuB5-cbiK
  Element: TATCTTTGCAATCGG... at -348 (score 73.2)
  btuB5 (BACCELL_04594): Outer membrane vitamin B12 receptor BtuB
  cbiK (BACCELL_04593): Sirohydrochlorin cobaltochelatase CbiK (EC 4.99.1.3)
Operon nrdA-nrdA-nrdB
  Element: TTATCTTTGTTCCCG... at -279 (score 92.4)
  nrdA (BACCELL_04148): Ribonucleotide reductase of class Ia (aerobic), alpha subunit (EC 1.17.4.1)
  nrdA (BACCELL_04147): Ribonucleotide reductase of class Ia (aerobic), alpha subunit (EC 1.17.4.1)
  nrdB (BACCELL_04146): Ribonucleotide reductase of class Ia (aerobic), beta subunit (EC 1.17.4.1)
Operon nrdD2-nrdG2
  Element: ACTTTGTCAGCGATA... at -352 (score 92)
  nrdD2 (BACCELL_00566): Ribonucleotide reductase of class III (anaerobic), large subunit (EC 1.17.4.2)
  nrdG2 (BACCELL_00567): Ribonucleotide reductase of class III (anaerobic), activating protein (EC 1.97.1.4)
Operon pccC-pccA-pccB
  Element: ACTATCTTTGCCCCG... at -494 (score 90.5)
  pccC (BACCELL_00563): Biotin carboxylase of propionyl-CoA carboxylase (EC 6.3.4.14)
  pccA (BACCELL_00562): Biotin carboxyl carrier protein of propionyl-CoA carboxylase
  pccB (BACCELL_00561): Propionyl-CoA carboxylase beta chain (EC 6.4.1.3)
Operon BT1483
  Element: TATCTTTGCGATGCA... at 1589 (score 108)
  BT1483 (BACCELL_05151): two-component system sensor histidine kinase
Operon btuB1-BACCELL_01029-btuF1-btuC1-btuD1
  Element: TATCTTTGCCCTTCG... at -203 (score 97.1)
  btuB1 (BACCELL_01030): Outer membrane vitamin B12 receptor BtuB
  BACCELL_01029: Hypothetical protein
  btuF1 (BACCELL_01028): Vitamin B12 ABC transporter, B12-binding component BtuF1
  btuC1 (BACCELL_01027): Vitamin B12 ABC transporter, permease component BtuC1
  btuD1 (BACCELL_01026): Putative vitamin B12 ABC transporter, ATP-binding protein
Operon btuB1-BACCELL_01616-BACCELL_01615-BACCELL_01614-BACCELL_01613
  Element: TATCTTTGCCATTGA... at -356 (score 98.1)
  btuB1 (BACCELL_01617): Outer membrane vitamin B12 receptor BtuB
  BACCELL_01616: Hypothetical protein
  BACCELL_01615: Putative cell surface protein
  BACCELL_01614: Hypothetical protein
  BACCELL_01613: Hypothetical protein
